Arfip1 (MGI:MGI:1277120)
Organism: Mus musculus
Type: Gene Ontology causal activity model

Annotated activities:
- Arfip1 acts causally upstream of or within intracellular protein transport [sequence orthology: GO_REF:0000008]
- Arfip1 acts causally upstream of or within regulation of protein secretion [sequence orthology: GO_REF:0000008]
Other statements:
- Arfip1 (located in Golgi membrane) [sequence orthology: GO_REF:0000008]
- Arfip1 (located in cytosol) [sequence orthology: GO_REF:0000008]